Participants:
- (3E,7Z,10Z,13Z,16Z)-docosapentaenoyl-CoA [(3E,7Z,10Z,13Z,16Z)-docosapentaenoyl-CoA(4−)]: CHEBI:233776; formula C43H64N7O17P3S, charge -4; SMILES CCCCC/C=C\C/C=C\C/C=C\C/C=C\CC/C=C/CC(=O)SCCNC(=O)CCNC(=O)[C@H](O)C(C)(C)COP(=O)([O-])OP(=O)([O-])OC[C@H]1O[C@@H](n2cnc3c(N)ncnc32)[C@H](O)[C@@H]1OP(=O)([O-])[O-]
- (2E,7Z,10Z,13Z,16Z)-docosapentaenoyl-CoA [(2E,7Z,10Z,13Z,16Z)-docosapentaenoyl-CoA(4−)]: CHEBI:76416; formula C43H64N7O17P3S, charge -4; SMILES CCCCC/C=C\C/C=C\C/C=C\C/C=C\CCC/C=C/C(=O)SCCNC(=O)CCNC(=O)[C@H](O)C(C)(C)COP(=O)([O-])OP(=O)([O-])OC[C@H]1O[C@@H](n2cnc3c(N)ncnc32)[C@H](O)[C@@H]1OP(=O)([O-])[O-]
Reaction SMILES (left to right): CCCCC/C=C\C/C=C\C/C=C\C/C=C\CC/C=C/CC(=O)SCCNC(=O)CCNC(=O)[C@H](O)C(C)(C)COP(=O)([O-])OP(=O)([O-])OC[C@H]1O[C@@H](N2C=NC3=C2N=CN=C3N)[C@H](O)[C@@H]1OP(=O)([O-])[O-]>>CCCCC/C=C\C/C=C\C/C=C\C/C=C\CCC/C=C/C(=O)SCCNC(=O)CCNC(=O)[C@H](O)C(C)(C)COP(=O)([O-])OP(=O)([O-])OC[C@H]1O[C@@H](N2C=NC3=C2N=CN=C3N)[C@H](O)[C@@H]1OP(=O)([O-])[O-]
Status: preliminary, chemically balanced.

Literature: PMID:10760462, PMID:35951481

These participants make up RHEA:84851: (3E,7Z,10Z,13Z,16Z)-docosapentaenoyl-CoA = (2E,7Z,10Z,13Z,16Z)-docosapentaenoyl-CoA
Comment: Inferred from experimental evidence in parent RHEA:45228.
Specific form of: a (3E)-enoyl-CoA = a 4-saturated (2E)-enoyl-CoA (RHEA:45228)
